(2R,3R,5S)-2-(S-pantetheinyl)-carbapenam-3-carboxylate lyase
KEGG reaction R13537

Equation:
Pantetheine + (3S,5S)-Carbapenam-3-carboxylic acid + S-Adenosyl-L-methionine <=> (2R,3R,5S)-2-(S-Pantetheinyl)-carbapenam-3-carboxylate + 5'-Deoxyadenosine + L-Methionine

Compounds:
- S-Adenosyl-L-methionine (C00019, C15H22N6O5S)
- L-Methionine (C00073, C5H11NO2S)
- Pantetheine (C00831, C11H22N2O4S)
- 5'-Deoxyadenosine (C05198, C10H13N5O3)
- (3S,5S)-Carbapenam-3-carboxylic acid (C17367, C7H9NO3)
- (2R,3R,5R)-2-(S-Pantetheinyl)-carbapenam-3-carboxylate (C22946)

Pathways:
- Carbapenem biosynthesis (map00332)
- Biosynthesis of secondary metabolites (map01110)

Enzymes:
- 2-(S-pantetheinyl)-carbapenam-3-carboxylate synthase (EC 4.4.1.44)

Orthologs:
- 2-(S-pantetheinyl)-carbapenam-3-carboxylate synthase (thnL, K18563)
